Curated chemical-gene interactions, Comparative Toxicogenomics Database
Organism: Drosophila melanogaster

The compound results in increased expression of mRNA:
- Gclc, Gclm, Hsp22, Hsp27 (PMID 24535708)

The compound results in increased activity of protein:
- Cat (PMID 24535708)

Interactions in context:
- HSP27 protein affects the susceptibility to the compound (PMID 24535708)

Effects on cell and tissue processes:
- the compound affects determination of adult lifespan (PMID 24535708)
- HSP27 protein affects the reaction [the compound affects determination of adult lifespan] (PMID 24535708)
- the compound affects glutathione biosynthetic process (PMID 24535708)
- HSP27 protein affects the reaction [the compound affects glutathione biosynthetic process] (PMID 24535708)
- the compound results in increased glutathione peroxidase activity (PMID 24535708)
- the compound results in increased lipid catabolic process (PMID 24535708)
- the compound affects reactive oxygen species biosynthetic process (PMID 24535708)
- HSP27 protein affects the reaction [the compound affects reactive oxygen species biosynthetic process] (PMID 24535708)
- the compound results in increased superoxide dismutase activity (PMID 24535708)

Compound: Dichloroacetic Acid (MeSH D003999)
